Protein complexes predicted from mass spectrometry experiments, hu.MAP 3.0, confidence level 1 of 6 (1 is the highest)
Organism: Homo sapiens
Each line gives the genes, then the name.

FKBP4, PTGES3 -> Complex 05200.1
CTDSP2, CTDSPL, MBP, GPA33, CTDSP1 -> Complex 05201.1
NRP1, KCTD9 -> Complex 05202.1
MAPRE1, MAPRE3 -> Complex 05203.1
EEF1AKMT4-ECE2, RCOR2, RCOR3 -> Complex 05204.1
KAT6B, FUBP1 -> Complex 05205.1
PTGDS, RNF183 -> Complex 05206.1
ZNF45, ZNF169, ZYG11A -> Complex 05207.1
TP53BP1, NUDT16, NUDT16L1 -> Complex 05208.1
CIMIP4, RTL9 -> Complex 05209.1
SYNGR3, A4GALT, SLC39A9, MTFP1 -> Complex 05210.1
CACUL1, KBTBD4 -> Complex 05211.1
NEBL, TAFA5 -> Complex 05212.1
MPZL2, HLA-DRB1, HLA-DPB1, HLA-DRB5 -> Complex 05213.1
SDC2, GPR50, USF3, METTL8 -> Complex 05214.1
KLHDC3, MOCS1 -> Complex 05215.1
CDH16, IL6R, FANCB, FANCL -> Complex 05216.1
PPP2R5C, CCNG2 -> Complex 05217.1
ZNF264, ZNF805, ZNF678, ZYG11A -> Complex 05218.1
RAET1L, ERICH5, ZDHHC23 -> Complex 05219.1
SEMA3A, EMID1 -> Complex 05220.1
PLK1, BORA -> Complex 05221.1
BMP15, URGCP, HECTD1 -> Complex 05222.1
ZBTB14, RAD1, HUS1B, RAD9A, RHNO1 -> Complex 05223.1
NUP155, SENP2 -> Complex 05224.1
CBX6, TRHR, SCMH1 -> Complex 05225.1
SETD1A, KDM6A, KMT2A, RBBP5, KMT2C, BOD1L1, BOD1, DPY30, ASH2L, SETD1B, HCFC2 -> Complex 05226.1
CDX1, KBTBD6, KBTBD8, KBTBD7, TEFM, GREM2 -> Complex 05227.1
SPRR2D, ITGA9 -> Complex 05228.1
PRSS23, COL5A2, COL5A1, CHI3L1 -> Complex 05229.1
GOLGA5, KCNK4 -> Complex 05230.1
SCO2, ZFYVE19, NTPCR, VPS4A -> Complex 05231.1
CRYGC, CRYGB -> Complex 05232.1
HSD17B6, ATP2B3, C17orf78 -> Complex 05233.1
CREB3L2, CREB3L1 -> Complex 05234.1
PTEN, RPUSD1 -> Complex 05235.1
C1R, C1RL -> Complex 05236.1
TMEM92, ANKRD13A -> Complex 05237.1
SPIN2B, XPNPEP1 -> Complex 05238.1
MOB3C, MOB3B -> Complex 05239.1
